Josd1, Josd2 mouse PMID:23625928
Organism: Mus musculus
Type: Gene Ontology causal activity model
Gene products: Josd1, Josd2

Activities:
1. activity of Josd1 [PMID 23625928]
   is causally upstream of or within membrane biogenesis [PMID 23625928]

2. activity of Josd1 [PMID 23625928]
   is causally upstream of or within membrane organization [PMID 23625928]

3. activity of Josd1 [PMID 23625928]
   is causally upstream of or within cell motility [PMID 23625928]

4. activity of Josd1 [PMID 23625928]
   is causally upstream of or within endocytosis [PMID 23625928]

5. activity of Josd2 [PMID 23625928]
   is causally upstream of or within protein deubiquitination [PMID 23625928]

6. activity of Josd1 [PMID 23625928]
   is causally upstream of or within protein deubiquitination [PMID 23625928]

7. activity of Josd2 [PMID 23625928]
   occurs in: cytoplasm [PMID 23625928]

8. activity of Josd1 [PMID 23625928]
   occurs in: plasma membrane [PMID 23625928]

9. deubiquitinase activity, enabled by Josd1 [PMID 23625928]

10. deubiquitinase activity, enabled by Josd2 [PMID 23625928]